N-acetyldemethylphosphinothricyl-L-alanyl-L-leucine (cpd31914) in ModelSEED biochemistry

formula C15H26N3O7P, charge -2, mass 391.36; SMILES CC(=O)N[C@@H](CC[PH](=O)[O-])C(=O)N[C@@H](C)C(=O)N[C@@H](CC(C)C)C(=O)[O-]; InChIKey CNDQGYUQXKARBT-DLOVCJGASA-L

MetaCyc CPD-18589

Formed in:
- H2O + AcDMPT-L-Alanyl-L-Leucyl-PhsC <=> H+ + ACP + N-acetyldemethylphosphinothricyl-L-alanyl-L-leucine (rxn46470)
Consumed in:
- 2 S-Adenosyl-L-methionine + Donor-H2 + N-acetyldemethylphosphinothricyl-L-alanyl-L-leucine <=> S-Adenosyl-homocysteine + L-Methionine + 2 H+ + 5'-Deoxyadenosine + Acceptor + N-acetylphosphinothricyl-L-alanyl-L-leucine (rxn47707)